resveratrol 4'-O-methyltransferase
Rhea reaction RHEA:82187

Enzyme classification: EC 2.1.1.399, resveratrol 4'-O-methyltransferase
Equation: trans-resveratrol + S-adenosyl-L-methionine = 4'-O-methyl-trans-resveratrol + S-adenosyl-L-homocysteine + H(+)
Left side:
- trans-resveratrol: CHEBI:45713; formula C14H12O3, charge 0; SMILES Oc1ccc(/C=C/c2cc(O)cc(O)c2)cc1
- S-adenosyl-L-methionine [S-adenosyl-L-methionine zwitterion]: CHEBI:59789; formula C15H23N6O5S, charge 1; SMILES C[S+](CC[C@H]([NH3+])C(=O)[O-])C[C@H]1O[C@@H](n2cnc3c(N)ncnc32)[C@H](O)[C@@H]1O
Right side:
- 4'-O-methyl-trans-resveratrol: CHEBI:232084; formula C15H14O3, charge 0; SMILES COc1ccc(/C=C/c2cc(O)cc(O)c2)cc1
- S-adenosyl-L-homocysteine [S-adenosyl-L-homocysteine zwitterion]: CHEBI:57856; formula C14H20N6O5S, charge 0; SMILES Nc1ncnc2c1ncn2[C@@H]1O[C@H](CSCC[C@H]([NH3+])C(=O)[O-])[C@@H](O)[C@H]1O
- H(+) [hydron]: CHEBI:15378; formula H, charge 1; SMILES [H+]
Reaction SMILES (left to right): OC1=CC=C(/C=C/C2=CC(O)=CC(O)=C2)C=C1.C[S+](CC[C@H]([NH3+])C(=O)[O-])C[C@H]1O[C@@H](N2C=NC3=C2N=CN=C3N)[C@H](O)[C@@H]1O>>COC1=CC=C(/C=C/C2=CC(O)=CC(O)=C2)C=C1.NC1=NC=NC2=C1N=CN2[C@@H]1O[C@H](CSCC[C@H]([NH3+])C(=O)[O-])[C@@H](O)[C@H]1O.[H+]
Status: approved, chemically balanced.
Cross-references: MetaCyc RXN-24580; KEGG R13428

Enzymes curated in Swiss-Prot (1 proteins, 1 organisms):
- Acorus calamus (Sweet flag): OMT1, Resveratrol 4'-O-methyltransferase (A0A5A4PXL6; physiological direction left-to-right; experimental; PMID:30471982)

Literature: PMID:30471982
